Pathway figure: Intratubular, Intracellular, and Mitochondrial Angiotensin II/AT1 (AT1a) Receptor/NHE3 Signaling Plays a Critical Role in Angiotensin II-Induced Hypertension and Kidney Injury
Paper: Intratubular, Intracellular, and Mitochondrial Angiotensin II/AT1 (AT1a) Receptor/NHE3 Signaling Plays a Critical Role in Angiotensin II-Induced Hypertension and Kidney Injury. Xiao Chun Li, et al. Front Physiol. 2021;12:702797. PMC8364949, F4

Caption: Schematic diagram showing the hypothesis for novel biological and physiological roles of intracellular Ang II system in the mitochondria of the proximal tubules in the regulation of proximal tubule Na+ reabsorption and blood pressure homeostasis. In addition to local onsite generation, extracellular (endocrine and paracrine) Ang II is taken up by the proximal tubule cells via the AT1 (AT1a) receptor-mediated mechanism. Some internalized Ang II/AT1 receptor complexes bypass the lysosomal degradation pathway and be transported to other intracellular organelles, including the mitochondria and the nucleus, where Ang II activates AT1 and/or AT2 receptors in the mitochondria to alter mitochondrial oxidative and glycolysis stress responses. This may in turn alter the expression or activity of NHE3 on the apical membranes or Na+/K+-ATPase on the basolateral membranes in the proximal tubules. Thus, activation of the mito-Ang II/AT1/signaling will stimulate proximal tubule Na+ reabsorption and elevate blood pressure. Conversely, activation of the mito-Ang II/AT2/NO/cGMP signaling by overexpressing AT2 receptors selectively in the mitochondria will likely inhibit proximal tubule Na+ reabsorption, induce natriuretic response, and lower the blood pressure. Reproduced with permission ().
